MNXR183812: reaction in the MetaNetX namespace

Reaction: N2 (MNXM51036) + H2O (WATER) = nitrous oxide (MNXM738430) + 2 e(-) (MNXM861)
Not balanced or not checked.
Compounds:
- N2 (MNXM51036; chebi:17997), N2, charge 0, SMILES N#N
- H2O (WATER; mnx:WATER), H2O, charge 0, SMILES [H]O[H]
- nitrous oxide (MNXM738430; chebi:17045), N2O, charge 0, SMILES N#[N+][O-]
- e(-) (MNXM861; chebi:10545)

The same reaction in each source database:
- ModelSEED rxn41027: 2 H+ + Nitrous oxide + 2 e- = H2O + N2
